ZSCAN10: pathway-derived functional interactions
Reactome functional interaction network. Organism: Homo sapiens.

ZSCAN10 is acted on by [expression control] EP300.
ZSCAN10 is functionally linked, without direction, to [same complex, shared input] FOXP1, NANOG, POU5F1, PRDM14, SALL4, SMAD2, SMAD4, SOX2.
ZSCAN10 is functionally linked, without direction, to [same reaction] EPAS1, NR5A1.